alpha-pinene (part 7 of 25)
Homo sapiens, Comparative Toxicogenomics Database, MeSH C005451

- [Air Pollutants results in increased abundance of [Acrolein co-treated with methacrylaldehyde co-treated with alpha-pinene co-treated with Ozone]] which results in decreased expression of DUSP7 mRNA (PMID 32699268)
- [Acrolein co-treated with methacrylaldehyde co-treated with alpha-pinene co-treated with Ozone] results in increased oxidation of DVL2 mRNA (PMID 32699268)
- [Air Pollutants results in increased abundance of [Acrolein co-treated with methacrylaldehyde co-treated with alpha-pinene co-treated with Ozone]] which results in increased oxidation of DVL2 mRNA (PMID 32699268)
- [Acrolein co-treated with methacrylaldehyde co-treated with alpha-pinene co-treated with Ozone] affects the expression of and affects the oxidation of DYNC1H1 mRNA (PMID 32699268)
- [Air Pollutants results in increased abundance of [Acrolein co-treated with methacrylaldehyde co-treated with alpha-pinene co-treated with Ozone]] which affects the expression of and affects the oxidation of DYNC1H1 mRNA (PMID 32699268)
- [Acrolein co-treated with methacrylaldehyde co-treated with alpha-pinene co-treated with Ozone] results in increased oxidation of DYNC1I2 mRNA (PMID 32699268)
- [Air Pollutants results in increased abundance of [Acrolein co-treated with methacrylaldehyde co-treated with alpha-pinene co-treated with Ozone]] which results in increased oxidation of DYNC1I2 mRNA (PMID 32699268)
- [Acrolein co-treated with methacrylaldehyde co-treated with alpha-pinene co-treated with Ozone] results in increased oxidation of DYNC1LI1 mRNA (PMID 32699268)
- [Air Pollutants results in increased abundance of [Acrolein co-treated with methacrylaldehyde co-treated with alpha-pinene co-treated with Ozone]] which results in increased oxidation of DYNC1LI1 mRNA (PMID 32699268)
- [Acrolein co-treated with methacrylaldehyde co-treated with alpha-pinene co-treated with Ozone] results in increased oxidation of DYNC1LI2 mRNA (PMID 32699268)
- [Air Pollutants results in increased abundance of [Acrolein co-treated with methacrylaldehyde co-treated with alpha-pinene co-treated with Ozone]] which results in increased oxidation of DYNC1LI2 mRNA (PMID 32699268)
- [Acrolein co-treated with methacrylaldehyde co-treated with alpha-pinene co-treated with Ozone] results in increased oxidation of E2F3 mRNA (PMID 32699268)
- [Air Pollutants results in increased abundance of [Acrolein co-treated with methacrylaldehyde co-treated with alpha-pinene co-treated with Ozone]] which results in increased oxidation of E2F3 mRNA (PMID 32699268)
- [Acrolein co-treated with methacrylaldehyde co-treated with alpha-pinene co-treated with Ozone] results in increased oxidation of E2F6 mRNA (PMID 32699268)
- [Air Pollutants results in increased abundance of [Acrolein co-treated with methacrylaldehyde co-treated with alpha-pinene co-treated with Ozone]] which results in increased oxidation of E2F6 mRNA (PMID 32699268)
- [Acrolein co-treated with methacrylaldehyde co-treated with alpha-pinene co-treated with Ozone] results in increased oxidation of E2F7 mRNA (PMID 32699268)
- [Air Pollutants results in increased abundance of [Acrolein co-treated with methacrylaldehyde co-treated with alpha-pinene co-treated with Ozone]] which results in increased oxidation of E2F7 mRNA (PMID 32699268)
- [Acrolein co-treated with methacrylaldehyde co-treated with alpha-pinene co-treated with Ozone] results in decreased expression of and results in increased oxidation of EARS2 mRNA (PMID 32699268)
- [Air Pollutants results in increased abundance of [Acrolein co-treated with methacrylaldehyde co-treated with alpha-pinene co-treated with Ozone]] which results in decreased expression of and results in increased oxidation of EARS2 mRNA (PMID 32699268)
- [Acrolein co-treated with methacrylaldehyde co-treated with alpha-pinene co-treated with Ozone] results in increased expression of ECD mRNA (PMID 32699268)
- [Air Pollutants results in increased abundance of [Acrolein co-treated with methacrylaldehyde co-treated with alpha-pinene co-treated with Ozone]] which results in increased expression of ECD mRNA (PMID 32699268)
- [Acrolein co-treated with methacrylaldehyde co-treated with alpha-pinene co-treated with Ozone] results in decreased expression of ECH1 mRNA (PMID 32699268)
- [Air Pollutants results in increased abundance of [Acrolein co-treated with methacrylaldehyde co-treated with alpha-pinene co-treated with Ozone]] which results in decreased expression of ECH1 mRNA (PMID 32699268)
- [Acrolein co-treated with methacrylaldehyde co-treated with alpha-pinene co-treated with Ozone] results in increased oxidation of ECHDC1 mRNA (PMID 32699268)
- [Air Pollutants results in increased abundance of [Acrolein co-treated with methacrylaldehyde co-treated with alpha-pinene co-treated with Ozone]] which results in increased oxidation of ECHDC1 mRNA (PMID 32699268)
- [Acrolein co-treated with methacrylaldehyde co-treated with alpha-pinene co-treated with Ozone] results in decreased expression of ECPAS mRNA (PMID 32699268)
- [Air Pollutants results in increased abundance of [Acrolein co-treated with methacrylaldehyde co-treated with alpha-pinene co-treated with Ozone]] which results in decreased expression of ECPAS mRNA (PMID 32699268)
- [Acrolein co-treated with methacrylaldehyde co-treated with alpha-pinene co-treated with Ozone] results in increased expression of ECT2 mRNA (PMID 32699268)
- [Air Pollutants results in increased abundance of [Acrolein co-treated with methacrylaldehyde co-treated with alpha-pinene co-treated with Ozone]] which results in increased expression of ECT2 mRNA (PMID 32699268)
- [Acrolein co-treated with methacrylaldehyde co-treated with alpha-pinene co-treated with Ozone] results in increased oxidation of EDNRA mRNA (PMID 32699268)
- [Air Pollutants results in increased abundance of [Acrolein co-treated with methacrylaldehyde co-treated with alpha-pinene co-treated with Ozone]] which results in increased oxidation of EDNRA mRNA (PMID 32699268)
- [Acrolein co-treated with methacrylaldehyde co-treated with alpha-pinene co-treated with Ozone] results in increased expression of EDRF1 mRNA (PMID 32699268)
- [Air Pollutants results in increased abundance of [Acrolein co-treated with methacrylaldehyde co-treated with alpha-pinene co-treated with Ozone]] which results in increased expression of EDRF1 mRNA (PMID 32699268)
- [Acrolein co-treated with methacrylaldehyde co-treated with alpha-pinene co-treated with Ozone] results in decreased expression of EEF1A1 mRNA (PMID 32699268)
- [Air Pollutants results in increased abundance of [Acrolein co-treated with methacrylaldehyde co-treated with alpha-pinene co-treated with Ozone]] which results in decreased expression of EEF1A1 mRNA (PMID 32699268)
- [Acrolein co-treated with methacrylaldehyde co-treated with alpha-pinene co-treated with Ozone] results in increased oxidation of EEF1D mRNA (PMID 32699268)
- [Air Pollutants results in increased abundance of [Acrolein co-treated with methacrylaldehyde co-treated with alpha-pinene co-treated with Ozone]] which results in increased oxidation of EEF1D mRNA (PMID 32699268)
- [Acrolein co-treated with methacrylaldehyde co-treated with alpha-pinene co-treated with Ozone] results in increased oxidation of EFEMP1 mRNA (PMID 32699268)
- [Air Pollutants results in increased abundance of [Acrolein co-treated with methacrylaldehyde co-treated with alpha-pinene co-treated with Ozone]] which results in increased oxidation of EFEMP1 mRNA (PMID 32699268)
- [Acrolein co-treated with methacrylaldehyde co-treated with alpha-pinene co-treated with Ozone] affects the expression of EFHC1 mRNA (PMID 32699268)
- [Air Pollutants results in increased abundance of [Acrolein co-treated with methacrylaldehyde co-treated with alpha-pinene co-treated with Ozone]] which affects the expression of EFHC1 mRNA (PMID 32699268)
- [Acrolein co-treated with methacrylaldehyde co-treated with alpha-pinene co-treated with Ozone] results in increased oxidation of EFL1 mRNA (PMID 32699268)
- [Air Pollutants results in increased abundance of [Acrolein co-treated with methacrylaldehyde co-treated with alpha-pinene co-treated with Ozone]] which results in increased oxidation of EFL1 mRNA (PMID 32699268)
- [Acrolein co-treated with methacrylaldehyde co-treated with alpha-pinene co-treated with Ozone] results in increased oxidation of EFTUD2 mRNA (PMID 32699268)
- [Air Pollutants results in increased abundance of [Acrolein co-treated with methacrylaldehyde co-treated with alpha-pinene co-treated with Ozone]] which results in increased oxidation of EFTUD2 mRNA (PMID 32699268)
- [Acrolein co-treated with methacrylaldehyde co-treated with alpha-pinene co-treated with Ozone] results in increased expression of EGFR mRNA (PMID 32699268)
- [Air Pollutants results in increased abundance of [Acrolein co-treated with methacrylaldehyde co-treated with alpha-pinene co-treated with Ozone]] which results in increased expression of EGFR mRNA (PMID 32699268)
- [Acrolein co-treated with methacrylaldehyde co-treated with alpha-pinene co-treated with Ozone] results in decreased expression of and results in increased oxidation of EHBP1 mRNA (PMID 32699268)
- [Air Pollutants results in increased abundance of [Acrolein co-treated with methacrylaldehyde co-treated with alpha-pinene co-treated with Ozone]] which results in decreased expression of and results in increased oxidation of EHBP1 mRNA (PMID 32699268)
- [Acrolein co-treated with methacrylaldehyde co-treated with alpha-pinene co-treated with Ozone] results in increased oxidation of EHHADH mRNA (PMID 32699268)
- [Air Pollutants results in increased abundance of [Acrolein co-treated with methacrylaldehyde co-treated with alpha-pinene co-treated with Ozone]] which results in increased oxidation of EHHADH mRNA (PMID 32699268)
- [Acrolein co-treated with methacrylaldehyde co-treated with alpha-pinene co-treated with Ozone] results in increased oxidation of EHMT1 mRNA (PMID 32699268)
- [Air Pollutants results in increased abundance of [Acrolein co-treated with methacrylaldehyde co-treated with alpha-pinene co-treated with Ozone]] which results in increased oxidation of EHMT1 mRNA (PMID 32699268)
- [Acrolein co-treated with methacrylaldehyde co-treated with alpha-pinene co-treated with Ozone] results in increased oxidation of EI24 mRNA (PMID 32699268)
- [Air Pollutants results in increased abundance of [Acrolein co-treated with methacrylaldehyde co-treated with alpha-pinene co-treated with Ozone]] which results in increased oxidation of EI24 mRNA (PMID 32699268)
- [Acrolein co-treated with methacrylaldehyde co-treated with alpha-pinene co-treated with Ozone] results in decreased expression of EIF1 mRNA (PMID 32699268)
- [Air Pollutants results in increased abundance of [Acrolein co-treated with methacrylaldehyde co-treated with alpha-pinene co-treated with Ozone]] which results in decreased expression of EIF1 mRNA (PMID 32699268)
- [Acrolein co-treated with methacrylaldehyde co-treated with alpha-pinene co-treated with Ozone] results in increased oxidation of EIF2B5 mRNA (PMID 32699268)
- [Air Pollutants results in increased abundance of [Acrolein co-treated with methacrylaldehyde co-treated with alpha-pinene co-treated with Ozone]] which results in increased oxidation of EIF2B5 mRNA (PMID 32699268)
- [Acrolein co-treated with methacrylaldehyde co-treated with alpha-pinene co-treated with Ozone] results in increased oxidation of EIF2D mRNA (PMID 32699268)
- [Air Pollutants results in increased abundance of [Acrolein co-treated with methacrylaldehyde co-treated with alpha-pinene co-treated with Ozone]] which results in increased oxidation of EIF2D mRNA (PMID 32699268)
- [Acrolein co-treated with methacrylaldehyde co-treated with alpha-pinene co-treated with Ozone] results in increased oxidation of EIF3C mRNA (PMID 32699268)
- [Air Pollutants results in increased abundance of [Acrolein co-treated with methacrylaldehyde co-treated with alpha-pinene co-treated with Ozone]] which results in increased oxidation of EIF3C mRNA (PMID 32699268)
- [Acrolein co-treated with methacrylaldehyde co-treated with alpha-pinene co-treated with Ozone] affects the expression of and affects the oxidation of EIF4A1 mRNA (PMID 32699268)
- [Air Pollutants results in increased abundance of [Acrolein co-treated with methacrylaldehyde co-treated with alpha-pinene co-treated with Ozone]] which affects the expression of and affects the oxidation of EIF4A1 mRNA (PMID 32699268)
- [Acrolein co-treated with methacrylaldehyde co-treated with alpha-pinene co-treated with Ozone] results in decreased expression of and results in increased oxidation of EIF4A2 mRNA (PMID 32699268)
- [Air Pollutants results in increased abundance of [Acrolein co-treated with methacrylaldehyde co-treated with alpha-pinene co-treated with Ozone]] which results in decreased expression of and results in increased oxidation of EIF4A2 mRNA (PMID 32699268)
- [Acrolein co-treated with methacrylaldehyde co-treated with alpha-pinene co-treated with Ozone] results in increased oxidation of EIF4EBP1 mRNA (PMID 32699268)
- [Air Pollutants results in increased abundance of [Acrolein co-treated with methacrylaldehyde co-treated with alpha-pinene co-treated with Ozone]] which results in increased oxidation of EIF4EBP1 mRNA (PMID 32699268)
- [Acrolein co-treated with methacrylaldehyde co-treated with alpha-pinene co-treated with Ozone] results in decreased expression of and results in increased oxidation of EIF4G1 mRNA (PMID 32699268)
- [Air Pollutants results in increased abundance of [Acrolein co-treated with methacrylaldehyde co-treated with alpha-pinene co-treated with Ozone]] which results in decreased expression of and results in increased oxidation of EIF4G1 mRNA (PMID 32699268)
- [Acrolein co-treated with methacrylaldehyde co-treated with alpha-pinene co-treated with Ozone] results in decreased expression of EIF4G2 mRNA (PMID 32699268)
- [Air Pollutants results in increased abundance of [Acrolein co-treated with methacrylaldehyde co-treated with alpha-pinene co-treated with Ozone]] which results in decreased expression of EIF4G2 mRNA (PMID 32699268)
- [Acrolein co-treated with methacrylaldehyde co-treated with alpha-pinene co-treated with Ozone] results in increased oxidation of EIF5B mRNA (PMID 32699268)
- [Air Pollutants results in increased abundance of [Acrolein co-treated with methacrylaldehyde co-treated with alpha-pinene co-treated with Ozone]] which results in increased oxidation of EIF5B mRNA (PMID 32699268)
- [Acrolein co-treated with methacrylaldehyde co-treated with alpha-pinene co-treated with Ozone] results in increased oxidation of EIPR1 mRNA (PMID 32699268)
- [Air Pollutants results in increased abundance of [Acrolein co-treated with methacrylaldehyde co-treated with alpha-pinene co-treated with Ozone]] which results in increased oxidation of EIPR1 mRNA (PMID 32699268)
- [Acrolein co-treated with methacrylaldehyde co-treated with alpha-pinene co-treated with Ozone] results in increased oxidation of ELAC2 mRNA (PMID 32699268)
- [Air Pollutants results in increased abundance of [Acrolein co-treated with methacrylaldehyde co-treated with alpha-pinene co-treated with Ozone]] which results in increased oxidation of ELAC2 mRNA (PMID 32699268)
- [Acrolein co-treated with methacrylaldehyde co-treated with alpha-pinene co-treated with Ozone] results in increased expression of and results in increased oxidation of ELF2 mRNA (PMID 32699268)
- [Air Pollutants results in increased abundance of [Acrolein co-treated with methacrylaldehyde co-treated with alpha-pinene co-treated with Ozone]] which results in increased expression of and results in increased oxidation of ELF2 mRNA (PMID 32699268)
- [Acrolein co-treated with methacrylaldehyde co-treated with alpha-pinene co-treated with Ozone] results in increased expression of ELOC mRNA (PMID 32699268)
- [Air Pollutants results in increased abundance of [Acrolein co-treated with methacrylaldehyde co-treated with alpha-pinene co-treated with Ozone]] which results in increased expression of ELOC mRNA (PMID 32699268)
- [Acrolein co-treated with methacrylaldehyde co-treated with alpha-pinene co-treated with Ozone] results in increased expression of ELOVL1 mRNA (PMID 32699268)
- [Air Pollutants results in increased abundance of [Acrolein co-treated with methacrylaldehyde co-treated with alpha-pinene co-treated with Ozone]] which results in increased expression of ELOVL1 mRNA (PMID 32699268)
- [Acrolein co-treated with methacrylaldehyde co-treated with alpha-pinene co-treated with Ozone] results in increased oxidation of ELP3 mRNA (PMID 32699268)
- [Air Pollutants results in increased abundance of [Acrolein co-treated with methacrylaldehyde co-treated with alpha-pinene co-treated with Ozone]] which results in increased oxidation of ELP3 mRNA (PMID 32699268)
- [Acrolein co-treated with methacrylaldehyde co-treated with alpha-pinene co-treated with Ozone] results in increased expression of ELP4 mRNA (PMID 32699268)
- [Air Pollutants results in increased abundance of [Acrolein co-treated with methacrylaldehyde co-treated with alpha-pinene co-treated with Ozone]] which results in increased expression of ELP4 mRNA (PMID 32699268)
- [Acrolein co-treated with methacrylaldehyde co-treated with alpha-pinene co-treated with Ozone] results in increased expression of and results in increased oxidation of ELP5 mRNA (PMID 32699268)
- [Air Pollutants results in increased abundance of [Acrolein co-treated with methacrylaldehyde co-treated with alpha-pinene co-treated with Ozone]] which results in increased expression of and results in increased oxidation of ELP5 mRNA (PMID 32699268)
- [Acrolein co-treated with methacrylaldehyde co-treated with alpha-pinene co-treated with Ozone] results in decreased expression of EML1 mRNA (PMID 32699268)
- [Air Pollutants results in increased abundance of [Acrolein co-treated with methacrylaldehyde co-treated with alpha-pinene co-treated with Ozone]] which results in decreased expression of EML1 mRNA (PMID 32699268)
- [Acrolein co-treated with methacrylaldehyde co-treated with alpha-pinene co-treated with Ozone] results in decreased expression of ENC1 mRNA (PMID 32699268)
- [Air Pollutants results in increased abundance of [Acrolein co-treated with methacrylaldehyde co-treated with alpha-pinene co-treated with Ozone]] which results in decreased expression of ENC1 mRNA (PMID 32699268)
- [Acrolein co-treated with methacrylaldehyde co-treated with alpha-pinene co-treated with Ozone] affects the expression of ENOSF1 mRNA (PMID 32699268)
- [Air Pollutants results in increased abundance of [Acrolein co-treated with methacrylaldehyde co-treated with alpha-pinene co-treated with Ozone]] which affects the expression of ENOSF1 mRNA (PMID 32699268)
- [Acrolein co-treated with methacrylaldehyde co-treated with alpha-pinene co-treated with Ozone] results in increased expression of EOGT mRNA (PMID 32699268)
- [Air Pollutants results in increased abundance of [Acrolein co-treated with methacrylaldehyde co-treated with alpha-pinene co-treated with Ozone]] which results in increased expression of EOGT mRNA (PMID 32699268)
- [Acrolein co-treated with methacrylaldehyde co-treated with alpha-pinene co-treated with Ozone] results in increased expression of EP400 mRNA (PMID 32699268)
- [Air Pollutants results in increased abundance of [Acrolein co-treated with methacrylaldehyde co-treated with alpha-pinene co-treated with Ozone]] which results in increased expression of EP400 mRNA (PMID 32699268)
- [Acrolein co-treated with methacrylaldehyde co-treated with alpha-pinene co-treated with Ozone] results in increased expression of EPB41L1 mRNA (PMID 32699268)
- [Air Pollutants results in increased abundance of [Acrolein co-treated with methacrylaldehyde co-treated with alpha-pinene co-treated with Ozone]] which results in increased expression of EPB41L1 mRNA (PMID 32699268)
- [Acrolein co-treated with methacrylaldehyde co-treated with alpha-pinene co-treated with Ozone] results in increased oxidation of EPPK1 mRNA (PMID 32699268)
- [Air Pollutants results in increased abundance of [Acrolein co-treated with methacrylaldehyde co-treated with alpha-pinene co-treated with Ozone]] which results in increased oxidation of EPPK1 mRNA (PMID 32699268)
- [Acrolein co-treated with methacrylaldehyde co-treated with alpha-pinene co-treated with Ozone] affects the expression of and affects the oxidation of EPS15L1 mRNA (PMID 32699268)
- [Air Pollutants results in increased abundance of [Acrolein co-treated with methacrylaldehyde co-treated with alpha-pinene co-treated with Ozone]] which affects the expression of and affects the oxidation of EPS15L1 mRNA (PMID 32699268)
- [Acrolein co-treated with methacrylaldehyde co-treated with alpha-pinene co-treated with Ozone] results in decreased expression of and results in increased oxidation of EPS8 mRNA (PMID 32699268)
- [Air Pollutants results in increased abundance of [Acrolein co-treated with methacrylaldehyde co-treated with alpha-pinene co-treated with Ozone]] which results in decreased expression of and results in increased oxidation of EPS8 mRNA (PMID 32699268)
- [Acrolein co-treated with methacrylaldehyde co-treated with alpha-pinene co-treated with Ozone] results in increased oxidation of EPS8L1 mRNA (PMID 32699268)
- [Air Pollutants results in increased abundance of [Acrolein co-treated with methacrylaldehyde co-treated with alpha-pinene co-treated with Ozone]] which results in increased oxidation of EPS8L1 mRNA (PMID 32699268)
- [Acrolein co-treated with methacrylaldehyde co-treated with alpha-pinene co-treated with Ozone] results in increased oxidation of EPS8L2 mRNA (PMID 32699268)
- [Air Pollutants results in increased abundance of [Acrolein co-treated with methacrylaldehyde co-treated with alpha-pinene co-treated with Ozone]] which results in increased oxidation of EPS8L2 mRNA (PMID 32699268)
- [Acrolein co-treated with methacrylaldehyde co-treated with alpha-pinene co-treated with Ozone] results in increased oxidation of ERBB2 mRNA (PMID 32699268)
- [Air Pollutants results in increased abundance of [Acrolein co-treated with methacrylaldehyde co-treated with alpha-pinene co-treated with Ozone]] which results in increased oxidation of ERBB2 mRNA (PMID 32699268)
- [Acrolein co-treated with methacrylaldehyde co-treated with alpha-pinene co-treated with Ozone] results in decreased expression of ERC1 mRNA (PMID 32699268)
- [Air Pollutants results in increased abundance of [Acrolein co-treated with methacrylaldehyde co-treated with alpha-pinene co-treated with Ozone]] which results in decreased expression of ERC1 mRNA (PMID 32699268)
- [Acrolein co-treated with methacrylaldehyde co-treated with alpha-pinene co-treated with Ozone] results in increased oxidation of ERCC1 mRNA (PMID 32699268)
- [Air Pollutants results in increased abundance of [Acrolein co-treated with methacrylaldehyde co-treated with alpha-pinene co-treated with Ozone]] which results in increased oxidation of ERCC1 mRNA (PMID 32699268)
- [Acrolein co-treated with methacrylaldehyde co-treated with alpha-pinene co-treated with Ozone] results in increased expression of ERCC2 mRNA (PMID 32699268)
- [Air Pollutants results in increased abundance of [Acrolein co-treated with methacrylaldehyde co-treated with alpha-pinene co-treated with Ozone]] which results in increased expression of ERCC2 mRNA (PMID 32699268)
- [Acrolein co-treated with methacrylaldehyde co-treated with alpha-pinene co-treated with Ozone] results in increased oxidation of ERCC6 mRNA (PMID 32699268)
- [Air Pollutants results in increased abundance of [Acrolein co-treated with methacrylaldehyde co-treated with alpha-pinene co-treated with Ozone]] which results in increased oxidation of ERCC6 mRNA (PMID 32699268)
- [Acrolein co-treated with methacrylaldehyde co-treated with alpha-pinene co-treated with Ozone] results in decreased expression of EREG mRNA (PMID 32699268)
- [Air Pollutants results in increased abundance of [Acrolein co-treated with methacrylaldehyde co-treated with alpha-pinene co-treated with Ozone]] which results in decreased expression of EREG mRNA (PMID 32699268)
- [Acrolein co-treated with methacrylaldehyde co-treated with alpha-pinene co-treated with Ozone] results in increased oxidation of ERLEC1 mRNA (PMID 32699268)
- [Air Pollutants results in increased abundance of [Acrolein co-treated with methacrylaldehyde co-treated with alpha-pinene co-treated with Ozone]] which results in increased oxidation of ERLEC1 mRNA (PMID 32699268)
- [Acrolein co-treated with methacrylaldehyde co-treated with alpha-pinene co-treated with Ozone] results in increased oxidation of ESYT2 mRNA (PMID 32699268)
- [Air Pollutants results in increased abundance of [Acrolein co-treated with methacrylaldehyde co-treated with alpha-pinene co-treated with Ozone]] which results in increased oxidation of ESYT2 mRNA (PMID 32699268)
- [Acrolein co-treated with methacrylaldehyde co-treated with alpha-pinene co-treated with Ozone] results in increased expression of ETFA mRNA (PMID 32699268)
- [Air Pollutants results in increased abundance of [Acrolein co-treated with methacrylaldehyde co-treated with alpha-pinene co-treated with Ozone]] which results in increased expression of ETFA mRNA (PMID 32699268)
- [Acrolein co-treated with methacrylaldehyde co-treated with alpha-pinene co-treated with Ozone] results in increased expression of ETV1 mRNA (PMID 32699268)
- [Air Pollutants results in increased abundance of [Acrolein co-treated with methacrylaldehyde co-treated with alpha-pinene co-treated with Ozone]] which results in increased expression of ETV1 mRNA (PMID 32699268)
- [Acrolein co-treated with methacrylaldehyde co-treated with alpha-pinene co-treated with Ozone] results in increased oxidation of EVPL mRNA (PMID 32699268)
- [Air Pollutants results in increased abundance of [Acrolein co-treated with methacrylaldehyde co-treated with alpha-pinene co-treated with Ozone]] which results in increased oxidation of EVPL mRNA (PMID 32699268)
- [Acrolein co-treated with methacrylaldehyde co-treated with alpha-pinene co-treated with Ozone] results in decreased expression of EWSR1 mRNA (PMID 32699268)
- [Air Pollutants results in increased abundance of [Acrolein co-treated with methacrylaldehyde co-treated with alpha-pinene co-treated with Ozone]] which results in decreased expression of EWSR1 mRNA (PMID 32699268)
- [Acrolein co-treated with methacrylaldehyde co-treated with alpha-pinene co-treated with Ozone] results in increased oxidation of EXO1 mRNA (PMID 32699268)
- [Air Pollutants results in increased abundance of [Acrolein co-treated with methacrylaldehyde co-treated with alpha-pinene co-treated with Ozone]] which results in increased oxidation of EXO1 mRNA (PMID 32699268)
- [Acrolein co-treated with methacrylaldehyde co-treated with alpha-pinene co-treated with Ozone] results in increased oxidation of EXOC3 mRNA (PMID 32699268)
- [Air Pollutants results in increased abundance of [Acrolein co-treated with methacrylaldehyde co-treated with alpha-pinene co-treated with Ozone]] which results in increased oxidation of EXOC3 mRNA (PMID 32699268)
- [Acrolein co-treated with methacrylaldehyde co-treated with alpha-pinene co-treated with Ozone] results in increased oxidation of EXOC4 mRNA (PMID 32699268)
- [Air Pollutants results in increased abundance of [Acrolein co-treated with methacrylaldehyde co-treated with alpha-pinene co-treated with Ozone]] which results in increased oxidation of EXOC4 mRNA (PMID 32699268)
- [Acrolein co-treated with methacrylaldehyde co-treated with alpha-pinene co-treated with Ozone] results in increased oxidation of EXOSC5 mRNA (PMID 32699268)
- [Air Pollutants results in increased abundance of [Acrolein co-treated with methacrylaldehyde co-treated with alpha-pinene co-treated with Ozone]] which results in increased oxidation of EXOSC5 mRNA (PMID 32699268)
- [Acrolein co-treated with methacrylaldehyde co-treated with alpha-pinene co-treated with Ozone] affects the expression of EYA1 mRNA (PMID 32699268)
- [Air Pollutants results in increased abundance of [Acrolein co-treated with methacrylaldehyde co-treated with alpha-pinene co-treated with Ozone]] which affects the expression of EYA1 mRNA (PMID 32699268)
- [Acrolein co-treated with methacrylaldehyde co-treated with alpha-pinene co-treated with Ozone] results in increased oxidation of EZR mRNA (PMID 32699268)
- [Air Pollutants results in increased abundance of [Acrolein co-treated with methacrylaldehyde co-treated with alpha-pinene co-treated with Ozone]] which results in increased oxidation of EZR mRNA (PMID 32699268)
- [Acrolein co-treated with methacrylaldehyde co-treated with alpha-pinene co-treated with Ozone] results in increased expression of F11R mRNA (PMID 32699268)
- [Air Pollutants results in increased abundance of [Acrolein co-treated with methacrylaldehyde co-treated with alpha-pinene co-treated with Ozone]] which results in increased expression of F11R mRNA (PMID 32699268)
